Possible Homo sapiens genes, matched automatically to the figure's text: PGD, GAPDH, PDC, COX15, CPO, ALAD

Caption: Metabolic pathway of aerial and submerged mycelia in the liquid surface culture of Cordyceps militaris. The expression of genes was significantly upregulated in the submerged mycelia and downregulated in the aerial mycelia. The glycolytic pathway was upregulated by the increasing activity of hexokinase (HK) to convert glucose to D‐glucose‐6P, followed by the activities of glyceraldehyde 3‐phosphate dehydrogenase (GAPDH) and phosphoglycerate mutase (PGM), which further enter the fermentation pathway, shown by the increasing activities of pyruvate decarboxylase (PDC) and alcohol dehydrogenase (ADH). Since the hypoxic condition was created in the submerged mycelia, the activities of some enzymes in the tricarboxylic acid (TCA) cycle were downregulated with the exception of the succinate dehydrogenase (SDH) enzyme. As a consequence, NADPH served as an energy carrier instead of ATP via the fermentation pathway and the activation of glucose‐6‐phosphate‐1‐dehydrogenase (G6PDH) and phosphogluconate dehydrogenase (PGD) enzymes of the pentose phosphate pathway (PPP). The PPP also plays a major role in providing the nucleotides for biosynthesis, as well as in cordycepin biosynthesis. Interestingly, under hypoxic conditions, this fungus also activated the heme biosynthetic pathway by upregulating the expression of 5‐aminolevulinic acid synthase (ALAS), delta‐aminolevulinic acid dehydratase (ALAD), coproporhyrinogen III oxidase (CPO), and cytochrome c oxidase (COX) enzymes, sequentially. However, the hypoxic condition is strongly related to the oxidative stress due to the production of reactive oxygen species (ROS). This fungus develops its defense mechanism by activating the expression of the peroxide family enzyme glutathione peroxidase (GPX) to reduce glutathione, which corresponds with the PPP biosynthesis using NADPH as a hydrogen donor and finally produces glutathione as an antioxidant using glutathione S‐transferase (GST) as a catalyst
Paper: Metabolic comparison of aerial and submerged mycelia formed in the liquid surface culture of Cordyceps militaris . Ahmad Suparmin, et al. Microbiologyopen. 2019 Sep;8(9):e00836. PMC6741141, F5
Pathway figure: Metabolic pathway of aerial and submerged mycelia in the liquid surface culture of Cordyceps militaris
